citral
Type: natural product

Targets:
TRPV2 [Trpv2] (channel blocker, inhibition; rat; PMID 18461159)
TRPV3 [Trpv3] (activator, activation, non-selective; pKd 3.0; mouse; PMID 18461159)